Bbs12 (MGI:MGI:2686651)
Organism: Mus musculus
Type: Gene Ontology causal activity model

Annotated activities:
- Bbs12 acts causally upstream of or within negative regulation of fat cell differentiation [GO_REF:0000008, PMID 22958920]
- Bbs12 acts causally upstream of or within negative regulation of fat cell differentiation (occurs in adipose tissue) [PMID 22958920]
- Bbs12 acts causally upstream of or within chaperone-mediated protein complex assembly [GO_REF:0000008]
- Bbs12 acts causally upstream of or within eating behavior [PMID 22958920]
- Bbs12 acts causally upstream of or within photoreceptor cell maintenance (occurs in retina) [PMID 22869374]
- Bbs12 acts causally upstream of or within photoreceptor cell maintenance (occurs in retina outer nuclear layer) [PMID 22958920]
- Bbs12 acts causally upstream of or within intraciliary transport [PMID 22869374]